Nitrogenous compounds (cpd03612) in ModelSEED biochemistry

formula H2NR, charge 0, mass 17.0

Synonyms: Nitrogenous_compounds

KEGG C06061

Formed in:
- 6.799 Protein + 0.781 Amino acid + 0.061 Nucleic_acids <=> Nitrogenous compounds (rxn31598)
Consumed in:
- NADH + O2 + Nitrogenous compounds <=> NAD + NH3 + Carboxylic acid (rxn00110, EC 1.14.13.35)
- NADPH + O2 + Nitrogenous compounds <=> NADP + NH3 + Carboxylic acid (rxn00111, EC 1.14.13.35)